Fatty acid biosynthesis      (octadecenoic acid; c18:1) in Acinetobacter baumannii AYE
Subsystem of iCN718, a genome-scale metabolic model of Acinetobacter baumannii AYE. It holds 1 reaction and 8 genes.

1. OCTEACP
   Acetyl-ACP + 8 Malonyl-[acyl-carrier protein] + 15 NADPH => 8 Acyl carrier protein + 8 CO2 + 15 NADP+ + Octadecenoyl-ACP  (cytosol)
   Genes: ABAYE_RS07935 or ABAYE_RS08850 or ABAYE_RS11380 or (ABAYE_RS14915 and ABAYE_RS16180 and ABAYE_RS14690 and ABAYE_RS12850 and ABAYE_RS08270)